Reaction: S-adenosyl-L-homocysteine + H(+) + DIMBOA beta-D-glucoside = S-adenosyl-L-methionine + TRIBOA beta-D-glucoside
Mass and charge balanced.
Compounds:
- S-adenosyl-L-homocysteine (MNXM1102167; chebi:57856), C14H20N6O5S, charge 0, SMILES NC1=NC=NC2=C1N=CN2[C@@H]1O[C@H](CSCC[C@H]([NH3+])C(=O)[O-])[C@@H](O)[C@H]1O
- H(+) (MNXM1; mnx:PROTON), H, charge 1, SMILES [H+]
- DIMBOA beta-D-glucoside (MNXM7309; chebi:37573), C15H19NO10, charge 0, SMILES COC1=CC2=C(C=C1)N(O)C(=O)[C@@H](O[C@@H]1O[C@H](CO)[C@@H](O)[C@H](O)[C@H]1O)O2
- S-adenosyl-L-methionine (MNXM1363767; chebi:59789), C15H23N6O5S, charge 1, SMILES C[S+](CC[C@H]([NH3+])C(=O)[O-])C[C@H]1O[C@@H](N2C=NC3=C2N=CN=C3N)[C@H](O)[C@@H]1O
- TRIBOA beta-D-glucoside (MNXM730523; chebi:63671), C14H17NO10, charge 0, SMILES O=C1[C@@H](O[C@@H]2O[C@H](CO)[C@@H](O)[C@H](O)[C@H]2O)OC2=C(C=CC(O)=C2)N1O

The same reaction in each source database:
- KEGG: S-Adenosyl-L-methionine + TRIBOA-glucoside <=> S-Adenosyl-L-homocysteine + DIMBOA-glucoside
- MetaCyc: S-adenosyl-L-methionine + TRIBOA-beta-D-glucoside => DIMBOA-beta-D-glucoside + S-adenosyl-L-homocysteine + H+
- Rhea: TRIBOA beta-D-glucoside + S-adenosyl-L-methionine = DIMBOA beta-D-glucoside + S-adenosyl-L-homocysteine + H(+)
- ModelSEED: S-Adenosyl-L-methionine + TRIBOA-glucoside = S-Adenosyl-homocysteine + H+ + DIMBOA glucoside
- ModelSEED: S-Adenosyl-L-methionine + TRIBOA-glucoside = S-Adenosyl-homocysteine + H+ + (2R)-2-beta-D-Glucopyranosyloxy-4-hydroxy-7-methoxy-(2H)-1,4-benzoxazin-3(4H)-one
- ModelSEED: S-Adenosyl-L-methionine + (2R)-4,7-dihydroxy-3-oxo-3,4-dihydro-2H-1,4-benzoxazin-2-yl beta-D-glucopyranoside = S-Adenosyl-homocysteine + H+ + (2R)-4-hydroxy-7-methoxy-3-oxo-3,4-dihydro-2H-1,4-benzoxazin-2-yl beta-D-glucopyranoside

Names: S-adenosyl-L-methionine:TRIBOA-glucoside 7-O-methyltransferase; R08973; 2,4,7-trihydroxy-1,4-benzoxazin-3-one-glucoside 7-O-methyltransferase; RXN-6687.c
EC numbers: 2.1.1.241 (2,4,7-trihydroxy-1,4-benzoxazin-3-one-glucoside 7-O-methyltransferase)
Source identifiers: KEGG R08973, MetaCyc RXN-6687, Rhea 32099, ModelSEED rxn14217, ModelSEED rxn15883, ModelSEED rxn24195
MetaNetX MNXR198021
